RTC5 (SGD:S000005644)
Organism: Saccharomyces cerevisiae S288C
Type: Gene Ontology causal activity model

Annotated activities:
- RTC5 acts causally upstream of or within protein-containing complex disassembly (input CPX-1193) [mutant phenotype: PMID 38589611]
- RTC5 has no recorded molecular function [no data found: GO_REF:0000015]
Other statements:
- RTC5 (located in cytoplasm) [high throughput direct assay: PMID 14562095]
- RTC5 (located in fungal-type vacuole membrane) [direct assay: PMID 38589611]